Ortholog: fatty aldehyde-generating acyl-ACP reductase
KEGG ortholog K14330
EC: 1.2.1.80

Functional classification
  KEGG Orthology (KO) > Not Included in Pathway or Brite > Unclassified: metabolism > Enzymes with EC numbers
  Enzymes > 1. Oxidoreductases > 1.2  Acting on the aldehyde or oxo group of donors > 1.2.1  With NAD+ or NADP+ as acceptor > 1.2.1.80  long-chain acyl-[acyl-carrier-protein] reductase

Genes in model organisms
  Synechocystis sp. PCC 6803: sll0209

Cross-references
  COG: COG5322

References
  Schirmer A et al. Microbial biosynthesis of alkanes. Science 329:559-62 (2010) doi:10.1126/science.1187936
